MNXR123603: 3-cis,cis-delta9,27-3-hydroxyC46:2-[acyl-carrier protein] dehydratase

Reaction: a cis,cis-delta9,27-3-hydroxyC46:2-[acp] (MNXM11061) = a trans-delta2-cis,cis-delta9,27-C46:3-[acp] (MNXM13121) + H2O (WATER)
Mass and charge balanced.
Compounds:
- a cis,cis-delta9,27-3-hydroxyC46:2-[acp] (MNXM11061; metacycM:cis-cis-D9-27-3-hydroxyC46-2-ACPs), C60H111N3O10PS*2, charge -1, SMILES [*]N[C@@H](COP(=O)([O-])OCC(C)(C)[C@@H](O)C(=O)NCCC(=O)NCCSC(=O)C[C@H](O)CCCCC/C=C\CCCCCCCCCCCCCCCC/C=C\CCCCCCCCCCCCCCCCCC)C([*])=O
- a trans-delta2-cis,cis-delta9,27-C46:3-[acp] (MNXM13121; metacycM:trans-D2-cis-cis-D9-27-C46-3-ACPs), C60H109N3O9PS*2, charge -1, SMILES [*]N[C@@H](COP(=O)([O-])OCC(C)(C)[C@@H](O)C(=O)NCCC(=O)NCCSC(=O)/C=C/CCCCC/C=C\CCCCCCCCCCCCCCCC/C=C\CCCCCCCCCCCCCCCCCC)C([*])=O
- H2O (WATER; mnx:WATER), H2O, charge 0, SMILES [H]O[H]
EC numbers: 4.2.1.M2

The same reaction in each source database:
- MetaCyc RXN1G-645: a cis,cis-delta9,27-3-hydroxyC46:2-[acp] => a trans-delta2-cis,cis-delta9,27-C46:3-[acp] + H2O
- ModelSEED rxn26688 (3-cis,cis-delta9,27-3-hydroxyC46:2-[acyl-carrier protein] dehydratase; RXN1G-645.c): a cis,cis-delta9,27-3-hydroxyC46:2-[acp] = H2O + a trans-delta2-cis,cis-delta9,27-C46:3-[acp]
